Topological Analysis of MAPK Cascade for Kinetic ErbB Signaling
Topological Analysis of MAPK Cascade for Kinetic ErbB Signaling. Takashi Nakakuki, et al. PLoS One. 2008;3(3):e1782. PMC2262155, F3

The 29 pathway structures that possess positive feedback by ERK to Raf isoforms can be classified into three types of regulation depending on which isoform is positively regulated: B-Raf (nos. 1–10), Raf-1 (nos. 11–20), or both B-Raf and Raf-1 (nos. 21–29). The symbol for MEK is omitted here for clarity.

Text mining of the figure suggests these Homo sapiens genes: BRAF, NBL1, RAF1, EPHB2, MAPK1, MAPK3
